RHEA:89291: (E)-pentyltryptazolone = (Z)-pentyltryptazolone

Left side:
- (E)-pentyltryptazolone: CHEBI:747689; formula C17H18N2O2, charge 0
Right side:
- (Z)-pentyltryptazolone: CHEBI:747690; formula C17H18N2O2, charge 0
Status: preliminary, chemically balanced.
Comment: This reaction can occur spontaneously. No direct experimental evidence.
Specific form of: an (E)-alkyltryptazolone = an (Z)-alkyltryptazolone (RHEA:88379)

Literature: PMID:41429352, PMID:34099916
